MNXR131996: enoyl-[acyl-carrier-protein] reductase (NADPH, Re-specific)

Reaction: Octanoyl-N-acetylcysteamine + NADP(+) = trans-2-Octenoyl-N-acetylcysteamine + NADPH
Not balanced or not checked.
Compounds:
- Octanoyl-N-acetylcysteamine (MNXM165037; sabiorkM:28782)
- NADP(+) (MNXM5; chebi:58349), C21H25N7O17P3, charge -3, SMILES NC(=O)C1=CC=C[N+]([C@@H]2O[C@H](COP(=O)([O-])OP(=O)([O-])OC[C@H]3O[C@@H](N4C=NC5=C4N=CN=C5N)[C@H](OP(=O)([O-])[O-])[C@@H]3O)[C@@H](O)[C@H]2O)=C1
- trans-2-Octenoyl-N-acetylcysteamine (MNXM165188; sabiorkM:28783), C12H21NO2S, charge 0, SMILES CCCCC/C=C/C(=O)C(CS)N=C(C)O
- NADPH (MNXM738702; chebi:57783), C21H26N7O17P3, charge -4, SMILES NC(=O)C1=CN([C@@H]2O[C@H](COP(=O)([O-])OP(=O)([O-])OC[C@H]3O[C@@H](N4C=NC5=C4N=CN=C5N)[C@H](OP(=O)([O-])[O-])[C@@H]3O)[C@@H](O)[C@H]2O)C=CC1
EC numbers: 1.3.1.39 (enoyl-[acyl-carrier-protein] reductase (NADPH, Re-specific))

The same reaction in each source database:
- SABIO-RK 13380: H+ + NADPH + trans-2-Octenoyl-N-acetylcysteamine = NADP+ + Octanoyl-N-acetylcysteamine
